Reactions recorded in ECMDB (Escherichia coli K-12 MG1655)

PG(18:1(9Z)/18:1(9Z)) + PE(16:1(9Z)/19:iso) => CL(16:1(9Z)/19:0cycv8c/18:1(9Z)/18:1(9Z)) + Ethanolamine (PW_R004563)
PG(16:1(9Z)/18:1(9Z)) + PE(19:iso/19:iso) => CL(16:1(9Z)/19:0cycv8c/18:1(9Z)/19:0cycv8c) + Ethanolamine (PW_R004564)
PE(19:iso/19:iso) + PG(14:0/16:1(9Z)) => Ethanolamine + CL(16:1(9Z)/19:0cycv8c/19:0cycv8c/14:0) (PW_R004566)
PE(19:iso/19:iso) + PG(16:1(9Z)/16:1(9Z)) => CL(16:1(9Z)/19:0cycv8c/19:0cycv8c/16:1(9Z)) + Ethanolamine (PW_R004568)
Water + Octadecenoyl-CoA (N-C18:1CoA) => Coenzyme A + Hydrogen ion + Octadecenoate (N-C18:1) (PMID 21988831)
PG(16:1(9Z)/19:iso) + PE(17:0cycw7c/19:iso) => Ethanolamine + CL(16:1(9Z)/19:0cycv8c/19:0cycv8c/17:0cycw7c) (PW_R004570)
PE(19:iso/19:iso) + PG(16:1(9Z)/18:1(9Z)) => Ethanolamine + CL(16:1(9Z)/19:0cycv8c/19:0cycv8c/18:1(9Z)) (PW_R004572)
PG(14:0/14:0) + PE(15:0/17:0cycw7c) => CL(17:0cycw7c/15:0cyclo/14:0/14:0) + Ethanolamine (PW_R004575)
PE(17:0cycw7c/17:0cycw7c) + PG(15:0/16:1) => Ethanolamine + CL(17:0cycw7c/15:0cyclo/16:0/17:0cycw7c) (PW_R004577)
PE(17:0cycw7c/17:0cycw7c) + PG(15:0/16:1) => Ethanolamine + CL(17:0cycw7c/15:0cyclo/16:1(9Z)/17:0cycw7c) (PW_R004578)
PE(17:0cycw7c/17:0cycw7c) + PG(15:0/14:0(3-OH)) => Ethanolamine + CL(17:0cycw7c/15:0cyclo/17:0cycw7c/14:0) (PW_R004579)
PG(15:0/17:0cycw7c) + PE(15:0/17:0cycw7c) => CL(17:0cycw7c/15:0cyclo/17:0cycw7c/15:0cyclo) + Ethanolamine (PW_R004580)
PE(17:0cycw7c/17:0cycw7c) + PG(15:0/16:1) => CL(17:0cycw7c/15:0cyclo/17:0cycw7c/16:0) + Ethanolamine (PW_R004581)
PE(17:0cycw7c/17:0cycw7c) + PG(15:0/16:1) => CL(17:0cycw7c/15:0cyclo/17:0cycw7c/16:1(9Z)) + Ethanolamine (PW_R004582)
PE(17:0cycw7c/17:0cycw7c) + PG(15:0/17:0cycw7c) => CL(17:0cycw7c/15:0cyclo/17:0cycw7c/17:0cycw7c) + Ethanolamine (PW_R004583)
Water + Stearoyl-CoA => Coenzyme A + Hydrogen ion + Octadecanoate (N-C18:0) (PMID 21988831)
PG(17:0/17:0) + PE(18:1(9Z)/15:0) => Ethanolamine + CL(17:0cycw7c/15:0cyclo/17:0cycw7c/18:1(9Z)) (PW_R004584)
PG(17:0/19:0) + PE(15:0/17:0cycw7c) => CL(17:0cycw7c/15:0cyclo/17:0cycw7c/19:0cycv8c) + Ethanolamine (PW_R004585)
PE(19:0/16:0) + PG(14:0/14:0) => Ethanolamine + CL(18:1(9Z)/18:1(9Z)/14:0/17:0cycw7c) (PW_R004589)
PE(19:0/17:0) + PG(14:0/14:0) => Ethanolamine + CL(18:1(9Z)/18:1(9Z)/14:0/18:1(9Z)) (PW_R004590)
PE(17:0/16:0) + PG(16:0/16:0) => Ethanolamine + CL(18:1(9Z)/18:1(9Z)/14:0/19:0cycv8c) (PW_R004591)
PE(19:0/16:0) + PG(14:0/14:0) => Ethanolamine + CL(18:1(9Z)/18:1(9Z)/17:0cycw7c/14:0) (PW_R004592)
PG(17:0/17:0) + PE(18:1(9Z)/15:0) => Ethanolamine + CL(17:0cycw7c/15:0cyclo/18:1(9Z)/17:0cycw7c) (PW_R004593)
PG(17:0/19:0) + PE(15:0/19:iso) => Ethanolamine + CL(17:0cycw7c/15:0cyclo/19:0cycv8c/17:0cycw7c) (PW_R004595)
PE(15:0/17:0cycw7c) + PG(17:0/19:0) => CL(17:0cycw7c/15:0cyclo/19:0cycv8c/17:0cycw7c) + Ethanolamine (PW_R004596)
PG(16:0/16:0) + PE(14:0/17:0cycw7c) => Ethanolamine + CL(17:0cycw7c/16:0/14:0/16:0) (PW_R004597)
Lauroyl-CoA + Water => Coenzyme A + Dodecanoate (N-C12:0) + Hydrogen ion (PMID 21988831)
PE(17:0cycw7c/17:0cycw7c) + PG(14:0/16:0) => Ethanolamine + CL(17:0cycw7c/16:0/14:0/17:0cycw7c) (PW_R004600)
PG(16:0/16:0) + PE(14:0/17:0cycw7c) => CL(17:0cycw7c/16:0/16:0/14:0) + Ethanolamine (PW_R004601)
PG(16:0/16:0) + PE(17:0cycw7c/17:0cycw7c) => Ethanolamine + CL(16:0/17:0cycw7c/17:0cycw7c/16:0) (PW_R004602)
PG(16:1(9Z)/16:0) + PE(17:0cycw7c/17:0cycw7c) => Ethanolamine + CL(17:0cycw7c/16:0/16:1(9Z)/17:0cycw7c) (PW_R004603)
PE(17:0cycw7c/17:0cycw7c) + PG(14:0/16:0) => CL(17:0cycw7c/16:0/17:0cycw7c/14:0) + Ethanolamine (PW_R004604)
PE(18:0/16:0) + PG(16:0/16:0) => Ethanolamine + CL(18:1(9Z)/18:1(9Z)/17:0cycw7c/17:0cycw7c) (PW_R004605)
PE(17:0cycw7c/17:0cycw7c) + PG(16:0/16:0) => Ethanolamine + CL(17:0cycw7c/16:0/17:0cycw7c/16:0) (PW_R004607)
PE(17:0cycw7c/17:0cycw7c) + PG(16:0/16:1(9Z)) => Ethanolamine + CL(17:0cycw7c/16:0/17:0cycw7c/16:1(9Z)) (PW_R004609)
PE(19:0/17:0) + PG(14:0/14:0) => Ethanolamine + CL(18:1(9Z)/18:1(9Z)/18:1(9Z)/14:0) (PW_R004610)
PE(17:0cycw7c/17:0cycw7c) + PG(16:0/17:0cycw7c) => Ethanolamine + CL(17:0cycw7c/16:0/17:0cycw7c/17:0cycw7c) (PW_R004611)
Decanoyl-CoA (N-C10:0CoA) + Water => Coenzyme A + Decanoate (N-C10:0) + Hydrogen ion (PMID 21988831)
PE(16:0/18:0) + PG(16:0/17:0) => Ethanolamine + CL(18:1(9Z)/18:1(9Z)/18:1(9Z)/17:0cycw7c) (PW_R004612)
PE(17:0cycw7c/17:0cycw7c) + PG(16:0/18:1(9Z)) => Ethanolamine + CL(17:0cycw7c/16:0/17:0cycw7c/18:1(9Z)) (PW_R004613)
PE(17:0cycw7c/17:0cycw7c) + PG(16:0/19:0cycw8c) => CL(17:0cycw7c/16:0/17:0cycw7c/19:0cycv8c) + Ethanolamine (PW_R004616)
PE(17:0cycw7c/17:0cycw7c) + PG(16:0/18:1(9Z)) => CL(17:0cycw7c/16:0/18:1(9Z)/17:0cycw7c) + Ethanolamine (PW_R004618)
PE(17:0cycw7c/17:0cycw7c) + PG(16:0/19:0cycw8c) => Ethanolamine + CL(17:0cycw7c/16:0/19:0cycv8c/17:0cycw7c) (PW_R004620)
PG(16:1(9Z)/16:1(9Z)) + PE(14:0/17:0cycw7c) => Ethanolamine + CL(17:0cycw7c/16:1(9Z)/14:0/16:1(9Z)) (PW_R004622)
PE(19:0/16:0) + PG(14:0/14:0) => Ethanolamine + CL(17:0cycw7c/16:1(9Z)/17:0cycw7c/17:0cycw7c) (PW_R004623)
PE(19:0/17:0) + PG(14:0/14:0) => Ethanolamine + CL(17:0cycw7c/16:1(9Z)/17:0cycw7c/18:1(9Z)) (PW_R004624)
PE(17:0/16:0) + PG(16:0/16:0) => Ethanolamine + CL(17:0cycw7c/16:1(9Z)/19:0cycv8c/17:0cycw7c) (PW_R004627)
PE(17:0/14:0) + PG(16:0/14:0) => Ethanolamine + CL(17:0cycw7c/17:0cycw7c/14:0/17:0cycw7c) (PW_R004631)
Acetyl-CoA + D-Glucose <=> 6-Acetyl-D-glucose + Coenzyme A (PMID 21988831)
PE(19:0/16:0) + PG(14:0/14:0) => Ethanolamine + CL(17:0cycw7c/17:0cycw7c/14:0/19:0cycv8c) (PW_R004633)
PE(17:0/14:0) + PG(16:0/14:0) => Ethanolamine + CL(17:0cycw7c/17:0cycw7c/17:0cycw7c/14:0) (PW_R004634)
PG(14:0/14:0) + PE(17:0/14:0) => Ethanolamine + CL(14:0/18:1(9Z)/14:0/17:0cycw7c) (PW_R004639)
PE(18:0/16:0) + PG(16:0/16:0) => Ethanolamine + CL(16:1(9Z)/16:0/19:0cycv8c/19:0cycv8c) (PW_R004640)
PE(17:0/14:0) + PG(16:1(9Z)/16:1(9Z)) => Ethanolamine + CL(16:1(9Z)/18:1(9Z)/17:0cycw7c/16:1(9Z)) (PW_R004641)
PE(14:0(3-OH)/18:1(9Z)) + PG(14:0(3-OH)/10:0(3-OH)) => Ethanolamine + CL(18:1(9Z)/14:0/14:0/14:0) (PW_R004664)
PG(16:1(9Z)/14:0) + PE(16:1(9Z)/18:1(9Z)) => Ethanolamine + CL(16:1(9Z)/18:1(9Z)/16:1(9Z)/14:0) (PW_R004766)
PG(16:0/19:iso) + PE(18:1(9Z)/16:0) => CL(18:1(9Z)/16:0/16:0/19:0cycv8c) + Ethanolamine (PW_R004769)
PG(19:iso/19:0cycv8c) + PE(18:1(9Z)/14:0) => Ethanolamine + CL(18:1(9Z)/14:0/19:0cycv8c/19:0cycv8c) (PW_R004770)
PG(19:iso/18:1(9Z)) + PE(18:1(9Z)/16:1(9Z)) => Ethanolamine + CL(18:1(9Z)/16:1(9Z)/19:0cycv8c/18:1(9Z)) (PW_R004771)
Acetyl-CoA + D-Maltose <=> Acetyl-maltose + Coenzyme A (PMID 21988831)